One subsystem of iLB1027_lipid, a genome-scale metabolic model of Phaeodactylum tricornutum CCAP 1055/1: 7 reactions and 8 genes.

1. L-lysine-alpha-ketoglutarate reductase
   2-Oxoglutarate + H+ + L-Lysine + NADPH -> H2O + NADP+ + L Saccharopine  (cytosol)
   Genes: Phatr3_EG02101

2. Aminoadipic semialdehyde synthase
   H2O + NAD+ + L Saccharopine -> L 2 Aminoadipate 6 semialdehyde + L-Glutamate + H+ + NADH  (cytosol)
   Genes: Phatr3_EG02101

3. L-aminoadipate-semialdehyde dehydrogenase (NADPH)
   L 2 Aminoadipate 6 semialdehyde + H2O + NADP+ -> L 2 Aminoadipate + 2 H+ + NADPH  (cytosol)
   Genes: PHATRDRAFT_20445

4. 2 aminoadipate transaminase, EC 2.6.1.39
   L 2 Aminoadipate + 2-Oxoglutarate -> 2 Oxoadipate + L-Glutamate  (cytosol)
   Genes: PHATRDRAFT_43315 or PHATRDRAFT_34010 or PHATRDRAFT_51609

5. L-aminoadipate-semialdehyde dehydrogenase (NADH), EC 1.2.1.31
   L 2 Aminoadipate 6 semialdehyde + H2O + NAD+ -> L 2 Aminoadipate + 2 H+ + NADH  (cytosol)
   Genes: PHATRDRAFT_20445

6. 2-Oxoadipate:lipoamde 2-oxidoreductase(decarboxylating and acceptor-succinylating) (mitochondria), EC 1.2.1.52, 2.3.1.61, 1.8.1.4, 1.2.4.2
   2 Oxoadipate + CoA + NAD+ -> CO2 + Glutaryl-CoA mitochondria + NADH  (mitochondria)
   Genes: OGD1 and PHATRDRAFT_40430

7. Glutaryl-CoA dehydrogenase (mitochondria), EC 1.3.8.6, 1.3.99.7
   FAD + Glutaryl-CoA mitochondria + H+ -> Crotonoyl-CoA + CO2 + FADH2  (mitochondria)
   Genes: PHATRDRAFT_25572

Subsystem: Amino acid metabolism: Lysine degradation